Organism: Helicobacter acinonychis (strain Sheeba)

Member: Phosphate acyltransferase, gene plsX (Hac_0386), UniProt Q17YQ3, EC 2.3.1.274
  a fatty acyl-[ACP] + phosphate = an acyl phosphate + holo-[ACP] [RHEA:42292]
  Location: Cytoplasm
  Function: Catalyzes the reversible formation of acyl-phosphate (acyl-PO(4)) from acyl-[acyl-carrier-protein] (acyl-ACP). This enzyme utilizes acyl-ACP as fatty acyl donor, but not acyl-CoA.
  Evidence for the pathway: by sequence model
Member: Glycerol-3-phosphate acyltransferase, gene plsY (Hac_0075), UniProt Q17ZJ0, EC 2.3.1.275
  an acyl phosphate + sn-glycerol 3-phosphate = a 1-acyl-sn-glycero-3-phosphate + phosphate [RHEA:34075]
  Location: Cell inner membrane; Multi-pass membrane protein
  Evidence for the pathway: by sequence model

Pathway: phospholipid metabolism (lipid metabolism) in Helicobacter acinonychis (strain Sheeba).
